Nicardipine
Meriones unguiculatus, Comparative Toxicogenomics Database, MeSH D009529

Effects on cell and tissue processes:
- [Dizocilpine Maleate co-treated with Nicardipine] results in decreased cell death, in CA1 Region, Hippocampal, Neurons (PMID 1731424)
- Nicardipine results in decreased cell death, in CA1 Region, Hippocampal, Neurons (PMID 1731424)
